5-methoxy-2-methyl-3-(all-trans-polyprenyl)benzoquinone,NADH:oxygen oxidoreductase (5-hydroxylating)
KEGG reaction R13408

Equation:
2-Polyprenyl-3-methyl-6-methoxy-1,4-benzoquinone + NADH + Oxygen <=> 2-Polyprenyl-3-methyl-5-hydroxy-6-methoxy-1,4-benzoquinone + NAD+ + H2O

Compounds:
H2O (C00001, H2O)
NAD+ (C00003, C21H28N7O14P2)
NADH (C00004, C21H29N7O14P2)
Oxygen (C00007, O2)
2-Polyprenyl-3-methyl-6-methoxy-1,4-benzoquinone (C17561, C13H16O3(C5H8)n)
2-Polyprenyl-3-methyl-5-hydroxy-6-methoxy-1,4-benzoquinone (C17562, C13H16O4(C5H8)n)

Substrate-product pairs:
2-Polyprenyl-3-methyl-6-methoxy-1,4-benzoquinone / 2-Polyprenyl-3-methyl-5-hydroxy-6-methoxy-1,4-benzoquinone (RC01254)

Pathways:
Ubiquinone and other terpenoid-quinone biosynthesis (map00130)
Metabolic pathways (map01100)
Biosynthesis of secondary metabolites (map01110)
Biosynthesis of cofactors (map01240)

Modules:
Ubiquinone biosynthesis, eukaryotes, 4-hydroxybenzoate + polyprenyl-PP => ubiquinone (M00128)

Enzymes:
3-demethoxyubiquinone 3-hydroxylase (NADH) (EC 1.14.13.253)

Orthologs:
3-demethoxyubiquinone 3-hydroxylase (NADH) (COQ7, K28034): human COQ7; budding yeast CAT5

Comment:
general reaction
